aerobic respiration (cytochrome c) (PWY-3781)

Organism: Pseudomonas aeruginosa PAO1
Source: PAMDB

Proteins
Succinate dehydrogenase cytochrome b556 subunit (sdhC, PA1581); Succinate dehydrogenase hydrophobic membrane anchor subunit (sdhD, PA1582); Succinate dehydrogenase iron-sulfur subunit (sdhB, PA1584); Succinate dehydrogenase flavoprotein subunit (sdhA, PA1583); NADH dehydrogenase (ndh, PA4538); electron transfer flavoprotein beta-subunit (etfB, PA2952); NADH-quinone oxidoreductase subunit L (nuoL, PA2647); probable NADH-ubiquinone/plastoquinone oxidoreductase (PA1883); cytochrome c oxidase subunit (cbb3-type) cytochrome c oxidase polypeptide I homolog (heme b/copper cytochrome c oxidase subunit) (PA4133); probable cytochrome oxidase subunit (PA1856); Cytochrome c oxidase, cbb3-type, CcoN subunit cytochrome c oxidase poly peptide I homolog (heme b/copper cytochrome c oxidase sub unit) (ccoN2, PA1557); Cytochrome c oxidase, cbb3-type, CcoO subunit (ccoO2, PA1556); Cytochrome c oxidase, cbb3-type, CcoP subunit (ccoP2, PA1555); Cytochrome c oxidase, cbb3-type, CcoN subunit cytochrome c oxidase polypeptide I homolog (heme b/copper cytochrome c oxidase subunit) (ccoN1, PA1554); Cytochrome c oxidase, cbb3-type, CcoO subunit (ccoO1, PA1553); Cytochrome c oxidase, cbb3-type, CcoP subunit (ccoP1, PA1552); probable cytochrome c oxidase subunit (PA0521); cytochrome c oxidase, subunit III (coIII, PA0108); cytochrome c oxidase, subunit I (coxA, PA0106); cytochrome c oxidase, subunit II (coxB, PA0105)

Metabolites
oxygen; H2O; NAD+; NADH; H+; fumarate; succinate